A human disease entry

Genes
- (HHT1) ENG (endoglin)
- (HHT2) ACVRL1 (activin A receptor like type 1)
- (HHT5) GDF2 (growth differentiation factor 2)
- (JPHT) SMAD4 (SMAD family member 4)

Pathways
- TGF-beta signaling pathway (hsa04350)
- Cytokine-cytokine receptor interaction (hsa04060)

Networks
- TGFB signaling (nt06507)

This disease is Hereditary hemorrhagic telangiectasia.
KEGG disease H00533
Category: Congenital malformation

Hereditary hemorrhagic telangiectasia (HHT), also known as Osler disease, is an autosomal dominant vascular dysplasia characterized by severe recurrent nasal and gastrointestinal bleeding and cutaneomucosal telangiectases. HHT is often associated with arteriovenous malformations in the pulmonary, hepatic, cerebral, and spinal circulations. The disease arises from defects in TGF-beta signaling. It has been reported that mutations in SMAD4 cause the combined juvenile polyposis and HHT (JPHT) syndrome.

Subgroups
- Osler disease
- Juvenile polyposis/hereditary hemorrhagic telangiectasia syndrome (JPHT)

Classification
- Human diseases in ICD-11 classification > 20 Developmental anomalies > Structural developmental anomalies primarily affecting one body system > Structural developmental anomalies of the circulatory system > LA90  Structural developmental anomalies of the peripheral vascular system
- Pathway-based classification of diseases > Signal transduction > nt06507  TGFB signaling

Cross-references
- ICD-11: LA90.00
- MeSH: D013683
- OMIM: 187300 600376 615506 175050

References
- Brouillard P and Vikkula M. Genetic causes of vascular malformations. Hum Mol Genet 16 Spec No. 2:R140-9 (2007) PMID:17670762 [description]
- Wang QK. Update on the molecular genetics of vascular anomalies. Lymphat Res Biol 3:226-33 (2005) PMID:16379592 [description]
- Shovlin CL. Hereditary haemorrhagic telangiectasia: pathophysiology, diagnosis and treatment. Blood Rev 24:203-19 (2010) PMID:20870325 [gene]
- Dupuis-Girod S et al. Hereditary hemorrhagic telangiectasia: from molecular biology to patient care. J Thromb Haemost 8:1447-56 (2010) PMID:20345718 [gene]
- McAllister KA et al. Endoglin, a TGF-beta binding protein of endothelial cells, is the gene for hereditary haemorrhagic telangiectasia type 1. Nat Genet 8:345-51 (1994) PMID:7894484 [HHT1]
- Johnson DW et al. Mutations in the activin receptor-like kinase 1 gene in hereditary haemorrhagic telangiectasia type 2. Nat Genet 13:189-95 (1996) PMID:8640225 [HHT2]
- Wooderchak-Donahue WL et al. BMP9 mutations cause a vascular-anomaly syndrome with phenotypic overlap with hereditary hemorrhagic telangiectasia. Am J Hum Genet 93:530-7 (2013) PMID:23972370 [HHT5]
- Gallione CJ et al. SMAD4 mutations found in unselected HHT patients. J Med Genet 43:793-7 (2006) PMID:16613914 [JPHT]
